# The Sterol-regulated Lysoplasmalogenase (TMEM68) Family (TC 9.B.446)

Transporter Classification Database family. Class 9: Incompletely Characterized Transport Systems; subclass 9.B: Putative transport proteins. 7 transport systems.

9.B.446.1.1  Transmembrane protein 68, TMEM68, of 324 aas and possibly 4 or 6 TMSs in a 2 + 2 or 4 TMS arrangement. It is a sterol-regulated lysoplasmalogenase in macrophages that contributes to sterol-dependent membrane remodeling (van Wouw et al. 2022).
Example: TMEM68 of Homo sapiens
Protein: TMEM68 (Q96MH6) - DGAT1/2-independent enzyme synthesizing storage lipids - Homo sapiens (Human) - 4 TMS - Membrane / Multi-pass membrane protein

9.B.446.1.2  Acyltransferase family protein, TMEM68-like, of 358 aas and 4 N-terminal TMSs, about equally spaced from each other.
Example: TMEM68-like protein of Candidatus Schekmanbacteria bacterium
Protein: MBI2568530.1 - MAG: acyltransferase family protein - Candidatus Schekmanbacteria bacterium

9.B.446.1.3  Lysophospholipid acyltransferase family protein, TMEM68 homologue, of 289 aas and possibly as many as 4 TMSs, one at residue 50, one at residue 110 and two between residues 140 and 160.
Example: TMEM68 of Actinomadura rupiterrae
Protein: WP_253878986.1 - lysophospholipid acyltransferase family protein - Actinomadura rupiterrae - 1 TMS

9.B.446.1.4  Glycerol acyltransferase of 270 aas and as many as 6 TMSs in a 2 + 1 + 1 + 2 TMS arrangement.
Example: Acyltransferase of Mycobacterium kansasii
Protein: POY04666.1 - glycerol acyltransferase - Mycobacterium kansasii - 3 TMS

9.B.446.1.5  Uncharacterized protein of 327 aas and possibly 6 TMSs.
Example: UP of Gossypium schwendimanii
Protein: MBA0858995.1 - hypothetical protein Goshw_002367 - Gossypium schwendimanii - 6 TMS

9.B.446.1.6  Acyltransferase-like protein, chloroplastic isoform X2 of 542 aas and an N-terminal TMS possibly with additional TMSs.
Example: Acyltransferase of Asparagus officinalis
Protein: XP_020261152.1 - acyltransferase-like protein At3g26840, chloroplastic isoform X2 - Asparagus officinalis - 1 TMS

9.B.446.1.7  Acyltransferase family protein of 287 aas and possibly 5 TMSs in a 3 + 2 TMS arrangement.
Example: Acyltransferase of Chitinophagales bacterium
Protein: MCO5232536.1 - MAG: acyltransferase family protein - Chitinophagales bacterium - 3 TMS